Curated chemical-gene interactions, Comparative Toxicogenomics Database
Organism: Danio rerio

Effects on cell and tissue processes:
- [the compound co-treated with LG 100754 co-treated with T 0070907] inhibits the reaction [tributyltin results in increased positive regulation of sequestering of triglyceride], in Adipose Tissue, White (PMID 26812627)
- the compound inhibits the reaction [Docosahexaenoic Acids results in increased positive regulation of sequestering of triglyceride], in Adipose Tissue, White (PMID 26812627)
- the compound inhibits the reaction [GW 3965 results in increased positive regulation of sequestering of triglyceride], in Adipose Tissue, White (PMID 26812627)
- the compound inhibits the reaction [tributyltin results in increased positive regulation of sequestering of triglyceride], in Adipose Tissue, White (PMID 26812627)
- the compound results in decreased positive regulation of sequestering of triglyceride, in Adipose Tissue, White (PMID 26812627)

Compound: 2,4,6-trimethyl-N-((3'-(methylsulfonyl)-4-biphenylyl)methyl)-N-((5-(trifluoromethyl)-2-furanyl)methyl)benzenesulfonamide (MeSH C549350)
